Organism: Homo sapiens
Source: HGNC, mainclass

Members (20):
1. ACTL10, ACTL6A, ACTL6B, ACTL7A, ACTL7B, ACTL8, ACTL9, ACTR10, ACTR1A, ACTR1B, ACTR2, ACTR3, ACTR3B, ACTR3C, ACTR5, ACTR6, ACTR8, ACTRT1, ACTRT2, ACTRT3

Category: Actin related proteins